# Glycerol Kinase Deficiency (SMP0000187, PW000204)

Organism: Homo sapiens
Category: Metabolite Pathway / Disease

## Description
Glycerol Kinase Deficiency (Hyperglycerolemia; Glyceroluria; GK Deficiency; GKD) is a rare metabolic disease caused by a deficiency in the GK gene which codes for glycerol kinase. A deficiency in this enzyme results in accumulation of glycerol in urine and serum. Symptoms include cryptorchism, trabismus, myopathy, lethargy, and vomiting. Treatment includes corticosteroids and acute glucose infusion.

## Proteins
Aldehyde dehydrogenase, dimeric NADP-preferring (ALDH3A1, P30838); Lipid phosphate phosphohydrolase 2 (PLPP2, O43688); Hepatic triacylglycerol lipase (LIPC, P11150); Lipid phosphate phosphohydrolase 1 (PLPP1, O14494); Lipoprotein lipase (LPL, P06858); Glycerol-3-phosphate acyltransferase 1, mitochondrial (GPAM, Q9HCL2); Glycerol-3-phosphate dehydrogenase [NAD(+)], cytoplasmic (GPD1, P21695); Glycerate kinase (GLYCTK, Q8IVS8); 1-acyl-sn-glycerol-3-phosphate acyltransferase alpha (AGPAT1, Q99943); Glycerol-3-phosphate dehydrogenase, mitochondrial (GPD2, P43304); Aldose reductase (AKR1B1, P15121)

## Metabolites
3-Phosphoglyceric acid; Adenosine diphosphate; Adenosine triphosphate; Coenzyme A; DG(16:0/16:0/0:0); Dihydroxyacetone phosphate; Glyceraldehyde; Glyceric acid; Glycerol; Glycerol 3-phosphate; Hydroquinone; LPA(16:0/0:0); MG(0:0/16:0/0:0); NAD; NADH; NADP; NADPH; PA(16:0/16:0); Palmitic acid; Palmityl-CoA; Phosphate; Quinone; TG(16:0/16:0/16:0)[iso]; Water

## Reactions and transport
1. 3-Phosphoglyceric acid + Adenosine triphosphate <=> Glyceric acid + Adenosine diphosphate; catalyst: Glycerate kinase (GLYCTK); EC 2.7.1.31; in Cytoplasm
2. Glyceric acid + NADP + Water <=> Glyceraldehyde + NADPH; catalyst: Aldehyde dehydrogenase, dimeric NADP-preferring (ALDH3A1); EC 1.2.1.5; in Cytosol
3. Glyceraldehyde + NADP <=> Glycerol + NADPH; catalyst: Aldose reductase (AKR1B1); EC 1.1.1.21; in Cytoplasm
4. Adenosine triphosphate + Glycerol => Glycerol 3-phosphate + Adenosine diphosphate; in Cytoplasm
5. Glycerol 3-phosphate + NAD <=> NADH + Dihydroxyacetone phosphate; catalyst: Glycerol-3-phosphate dehydrogenase [NAD(+)], cytoplasmic (GPD1); EC 1.1.1.8; in Cytoplasm
6. Quinone + Dihydroxyacetone phosphate => Hydroquinone + Glycerol 3-phosphate; catalyst: Glycerol-3-phosphate dehydrogenase, mitochondrial (GPD2); EC 1.1.5.3; in Mitochondrial Outer Membrane
7. Glycerol 3-phosphate [Endoplasmic Reticulum Membrane] + Palmityl-CoA [Endoplasmic Reticulum Membrane] => Coenzyme A [Mitochondrial Outer Membrane] + LPA(16:0/0:0) [Endoplasmic Reticulum Membrane]; catalyst: Glycerol-3-phosphate acyltransferase 1, mitochondrial (GPAM) in Endoplasmic Reticulum Membrane; EC 2.3.1.15
8. Palmityl-CoA [Endoplasmic Reticulum Membrane] + LPA(16:0/0:0) [Endoplasmic Reticulum Membrane] => PA(16:0/16:0) [Mitochondrial Outer Membrane] + Coenzyme A [Mitochondrial Outer Membrane]; catalyst: 1-acyl-sn-glycerol-3-phosphate acyltransferase alpha (AGPAT1) in Endoplasmic Reticulum Membrane; EC 2.3.1.51
9. PA(16:0/16:0) => Phosphate + DG(16:0/16:0/0:0); catalyst: Lipid phosphate phosphohydrolase 2 (PLPP2); EC 3.1.3.4; in Mitochondrial Outer Membrane
10. DG(16:0/16:0/0:0) + Palmityl-CoA => Coenzyme A + TG(16:0/16:0/16:0)[iso]; catalyst: 1-acyl-sn-glycerol-3-phosphate acyltransferase alpha (AGPAT1); EC 2.3.1.51; in Cytosol
11. TG(16:0/16:0/16:0)[iso] [Extracellular Space] + Water [Cell Membrane] => DG(16:0/16:0/0:0) [Cell Membrane] + Palmitic acid [Cell Membrane]; catalyst: Lipoprotein lipase (LPL) in Extracellular Space; EC 3.1.1.34
12. DG(16:0/16:0/0:0) [Mitochondrial Outer Membrane] + Adenosine triphosphate [Mitochondrial Outer Membrane] => PA(16:0/16:0) [Mitochondrial Outer Membrane] + Adenosine diphosphate [Endoplasmic Reticulum Membrane]
13. Water + PA(16:0/16:0) => Phosphate + DG(16:0/16:0/0:0); catalyst: Lipid phosphate phosphohydrolase 1 (PLPP1); EC 3.1.3.4; in Endoplasmic Reticulum Membrane
14. DG(16:0/16:0/0:0) + Water => MG(0:0/16:0/0:0) + Palmitic acid; catalyst: Hepatic triacylglycerol lipase (LIPC); EC 3.1.1.3; in Extracellular Space
15. MG(0:0/16:0/0:0) + Water => Glycerol + Palmitic acid; catalyst: Hepatic triacylglycerol lipase (LIPC); EC 3.1.1.3; in Extracellular Space
16. TG(16:0/16:0/16:0)[iso] + Water => DG(16:0/16:0/0:0) + Palmitic acid; catalyst: Hepatic triacylglycerol lipase (LIPC); EC 3.1.1.3; in Cytosol

## Linked pathways
Glycolysis (SMP0000040) via 3-Phosphoglyceric acid; Fatty Acid Metabolism (SMP0000051) via Palmitic acid

## References
PMID 7750200, PMID 11032329, PMID 8651297, PMID 3019103, PMID 16105550, PMID 28411173, PMID 16905614, PMID 7961664, PMID 17389595, PMID 11807558, PMID 16498400, PMID 18216768, PMID 15823040, PMID 17098933, PMID 22345606, PMID 11751875, PMID 20972264, PMID 16777854, PMID 18614533, PMID 16753811, PMID 20949620